Text mining of the figure suggests these Homo sapiens genes: AIR, EGFR, IGF2BP3

Caption: After nebulization, MPDOLs deposited and penetrated the tumor tissues with the help of SP-B. Upon cellular internalization, MPDOLs released OST and DNA plasmids to the cytoplasm where the OST inhibited the EGFR signaling pathway, while DNA plasmid suppressed IGF2BP3 expression and triggered the self-assembly and secretion of RVG-EXOs(si) for brain metastasis tumor treatment
Paper: Inhalable liposomal delivery of osimertinib and DNA for treating primary and metastasis lung cancer. Xianglei Fu, et al. Nat Commun. 2025;16(NA). PMC11978822, F1
Pathway figure: MPDOLs for treating primary lung tumors and brain metastases in NSCLC
